A mathematical model

Component Cgen_pp
  values: Cgen_pp = 0 micromolar, Ppp = 0.59, Vpp = 0.188 litre
  d(Cgen_pp)/dtime = (Qpp * H_Cgen_B * Cgen_B - Qpp * H_Cgen_pp * Cgen_pp / Ppp) / Vpp
  H_Cgen_pp = {0 if Cgen_pp < 0; otherwise 1}
  Qpp = 0.528 * Qt
Component Cgen_rp
  values: Cgen_rp = 0 micromolar, Prp = 1.94, Vrp = 0.012 litre, kgen_urine = 9.5 first order rate constant
  d(Cgen_rp)/dtime = (Qrp * H_Cgen_B * Cgen_B - Qrp * H_Cgen_rp * Cgen_rp / Prp) / Vrp - kgen_urine * H_Cgen_rp * Cgen_rp
  H_Cgen_rp = {0 if Cgen_rp < 0; otherwise 1}
  Qrp = 0.289 * Qt
Component Cgen_l
  values: Cgen_l = 0 micromolar, Vl = 0.0092 litre, Pl = 3.61
  d(Cgen_l)/dtime = (Ql * H_Cgen_B * Cgen_B - (Ql + QGI) * H_Cgen_l * Cgen_l / Pl + vinf + QGI * H_Cgen_GI * Cgen_GI / Prp) / Vl - Vmax * H_Cgen_l * Cgen_l / (Km + H_Cgen_l * Cgen_l)
  H_Cgen_l = {0 if Cgen_l < 0; otherwise 1}
  Ql = 0.03 * Qt
Component Cgen_GI
  values: Cgen_GI = 0 micromolar, VGI = 0.011 litre
  d(Cgen_GI)/dtime = (QGI * H_Cgen_B * Cgen_B - QGI * H_Cgen_GI * Cgen_GI / Prp) / VGI
  H_Cgen_GI = {0 if Cgen_GI < 0; otherwise 1}
  QGI = 0.153 * Qt
Component Ccon_l
  values: Ccon_l = 0 micromolar
  d(Ccon_l)/dtime = Vmax * H_Cgen_l * Cgen_l / (Km + H_Cgen_l * Cgen_l) - (kbile * H_Ccon_l * Ccon_l + (Ql + QGI) * (H_Ccon_l * Ccon_l - H_Ccon_ROB * Ccon_ROB) / Vl)
  H_Ccon_l = {0 if Ccon_l < 0; otherwise 1}
Component Ccon_ROB
  values: Ccon_ROB = 0 micromolar, VROB = 0.2408 litre, kcon_urine = 0 first order rate constant
  d(Ccon_ROB)/dtime = (Ql + QGI) * (H_Ccon_l * Ccon_l - H_Ccon_ROB * Ccon_ROB) / VROB - kcon_urine * H_Ccon_ROB * Ccon_ROB
  H_Ccon_ROB = {0 if Ccon_ROB < 0; otherwise 1}
Component Acon_b
  values: Acon_b = 0 micromole, tbasal = 0.0865 hour, ct = 1.0107 hour, cgen = 0.06561 litre hour micromole
  d(Acon_b)/dtime = kbile * H_Ccon_l * Ccon_l * Vl
  d_t_Cgen_l = tbasal + cgen * H_Cgen_l * Cgen_l * exp(-time / ct)
Component Cgen_B
  Cgen_B = (Qrp * H_Cgen_rp * Cgen_rp / Prp + Qpp * H_Cgen_pp * Cgen_pp / Ppp + (Ql + QGI) * H_Cgen_l * Cgen_l / Pl) / Qt
  H_Cgen_B = {0 if Cgen_B < 0; otherwise 1}
Component model_parameters
  values: Vmax = 25.25 micromolar hour, Km = 0.6231 micromolar, kbile = 111.72 first order rate constant, cv = 1 micromole hour, epsilon = 0.1 hour, m_rat = 0.25
  vinf = {cv * F if time < epsilon and time >= 0; cv * G if time <= 1 - epsilon and time >= epsilon; cv * H if time <= 1 and time > 1 - epsilon; cv * I if time <= 1 + 5 / 60 and time > 1}
  F = (-2) / epsilon^3 * time^3 + 3 / epsilon^2 * time^2
  G = 1
  H = 3 * (1 - time)^2 / epsilon^2 - 2 * (1 - time)^3 / epsilon^3
  I = 0
  Qt = 14.1 * m_rat^0.75

This is A delayed nonlinear PBPK model for genistein dosimetry in rats (CellML model, repository biosimulations/biosimulations-physiome).

Publication: PMID 17024552

This CellML version of the model has been checked in COR and OpenCell and the model runs to 'almost' recreate the published results. The only difference is the CellML model is missing the time delays. Although it is possible to express time delays in the CellML language, the software tools PCEnv and COR are currently unable to handle time delays. The units have been checked and are consistent. The author of the original model was involved in the process of translating the model into CellML and his help has been invaluable.
Abstract: Genistein is an endocrine-active compound (EAC) found in soy products. It has been linked to beneficial effects such as mammary tumor growth suppression and adverse endocrine-related effects such as reduced birth weight in rats and humans. In its conjugated form, genistein is excreted in the bile, which is a significant factor in its pharmacokinetics. Experimental data suggest that genistein induces a concentration-dependent suppression of biliary excretion. In this article, we describe a physiologically based pharmacokinetic (PBPK) model that focuses on biliary excretion with the goal of accurately simulating the observed suppression. The mathematical model is a system of nonlinear differential equations with state-dependent delay to describe biliary excretion. The model was analyzed to examine local existence and uniqueness of a solution to the equations. Furthermore, unknown parameters were estimated, and the mathematical model was compared against published experimental data.
A delayed nonlinear PBPK model for genistein dosimetry in rats, Michael G. Zager, Paul M. Schlosser and Hien T. Tran, 2007, Bulletin of Mathematical Biology, 69, 93-117. PubMed ID: 17024552